Meiosis - yeast in Rhodotorula toruloides
Subsystem of rhto, a genome-scale metabolic model of Rhodotorula toruloides. It holds 5 reactions and 8 genes.

reaction | equation | compartment | EC | gene rule | PMID
adenylate cyclase | ATP → 3',5'-cyclic AMP + diphosphate | cytoplasm | 4.6.1.1 | RHTO_06310 | -
D-fructose transport | D-fructose [extracellular] + H+ [extracellular] → D-fructose [cytoplasm] + H+ [cytoplasm] | several | - | RHTO_00630 or RHTO_04057 or RHTO_04266 or RHTO_06016 or RHTO_06080 | -
D-galactose transport | D-galactose [extracellular] + H+ [extracellular] → D-galactose [cytoplasm] + H+ [cytoplasm] | several | - | RHTO_00630 or RHTO_03685 or RHTO_04057 or RHTO_06016 or RHTO_06080 | -
D-mannose transport | D-mannose [extracellular] + H+ [extracellular] → D-mannose [cytoplasm] + H+ [cytoplasm] | several | - | RHTO_00630 or RHTO_04057 or RHTO_04266 or RHTO_06016 or RHTO_06080 | -
glucose transport | D-glucose [extracellular] → D-glucose [cytoplasm] | several | - | RHTO_00228 or RHTO_00630 or RHTO_03685 or RHTO_04057 or RHTO_04266 or RHTO_06016 or RHTO_06080 | -